Regulon: glmS regulon
Species: Deinococcus radiodurans R1
Database: RegPrecise 3
Biological process: Amino sugar metabolism
Effector: Glucosamine-6-phosphate
Regulator family: RF00234
Regulog: glmS - Deinococcus-Thermus
Regulator type: RNA regulatory element
Size: 1 genes in 1 operons
Method: comparative genomics reconstruction; positions are relative to the first gene's start codon

Regulated operons:
- glmS. Element: TTCTTCGGGCAGCGC... at -232 (score 30.3). Genes: glmS (DR0302): Glucosamine--fructose-6-phosphate aminotransferase [isomerizing] (EC 2.6.1.16).
